Caption: Lactate and glutamine metabolism. Overview of lactate and glutamine metabolism. Glucose is imported by GLUT1 transporter. Glucose is then metabolized by glycolysis into pyruvate. Pyruvate then either enters the TCA cycle through pyruvate dehydrogenase (PDH) for ATP and biomolecule synthesis, or pyruvate is converted to lactate by lactate dehydrogenase (LDH). Lactate is then exported by MCT4 lactate exporter. Extracellular lactate can be imported by MCT1 and converted to pyruvate by lactate dehydrogenase for utilization in the TCA cycle for ATP and biomolecule synthesis. Glutamine is imported by ASCT2 where it then enters the mitochondria and is converted to glutamate. Glutamate can either enter the TCA cycle or is converted to GSH for ROS neutralization. Under metabolic stress conditions, the LKB1-AMPK pathway is activated. LKB1 activates AMPK which inhibits ACC and mTORC1. AMPK inhibition of ACC prevents lipid synthesis and mTORC1 inhibition by AMPK reduces glycolysis. Low glycolysis rate reduces TCA cycle generation of citrate which is used to generate acetyl-CoA for lipid synthesis.
Paper: The Tumor Suppressor Kinase LKB1: Metabolic Nexus. Mohammed Bourouh, et al. Front Cell Dev Biol. 2022;10:881297. PMC9097215, F3
Pathway figure: Tumor Suppressor Kinase LKB1: Metabolic Nexus
